Relations of Homo sapiens F11R in Comparative Toxicogenomics Database, through Pathway Commons
Gene-to-gene relations here were derived automatically, often by joining two papers through a shared chemical. They need not mean that one gene acts on the other.

F11R has its expression controlled by FGF2 [PMID 37664457]; INS [PMID 28628672]; NOG [PMID 27188386].
F11R is affected by 17beta-estradiol 3-benzoate [PMID 19433574]; 2,3,7,8-tetrachlorodibenzodioxine [PMID 21296121, 32109520]; 2,3-bis(4-hydroxyphenyl)propionitrile [PMID 19433574]; 3-Nitrobenzanthrone [PMID 34036453]; 3-isobutyl-1-methyl-7H-xanthine [PMID 28628672]; CGP 52608 [PMID 28238834]; FR900359 [PMID 37730182]; LY294002 [PMID 20932985]; Lactic Acid [PMID 30851411]; SB 203580 [PMID 20932985]; Selenium [PMID 19244175]; acrolein [PMID 32699268, 32845096]; all-trans-retinoic acid [PMID 16236135, 21934132, 33167477]; alpha-pinene [PMID 32699268]; benzo[a]pyrene [PMID 19770486, 26314263, 27901495, 31255691]; benzo[a]pyrene diol epoxide I [PMID 20382639]; bis(2-ethylhexyl) phthalate [PMID 31163220]; bisphenol A [PMID 19497385, 20921394, 28628672, 37567409]; cadmium dichloride [PMID 26472689]; caffeine [PMID 35688186]; cisplatin [PMID 27392435]; crocidolite asbestos [PMID 28056339]; cyclosporin A [PMID 20106945, 25562108]; dexamethasone [PMID 28628672]; dibenzo[a,l]pyrene [PMID 31255691].
F11R is affected by dorsomorphin [PMID 27188386]; doxorubicin [PMID 28940058, 29803840]; ethyl methanesulfonate [PMID 23649840]; etoposide [PMID 29397400]; formaldehyde [PMID 23649840]; fulvestrant [PMID 19433574, 31601247]; hydralazine [PMID 17183730]; hydrogen peroxide [PMID 20044591]; indometacin [PMID 28628672]; ivermectin [PMID 32959892]; methyl methanesulfonate [PMID 23649840]; methylmercury chloride [PMID 23179753, 27188386]; ochratoxin A [PMID 26314263]; ozone [PMID 32699268, 32845096]; p-cresol [PMID 16954166]; poly(I:C) [PMID 20932985]; quercitrin [PMID 25193878]; silicon dioxide [PMID 25895662]; sodium arsenite [PMID 12016162]; sulforaphane [PMID 31838189]; tributylstannane [PMID 26314263]; trichostatin A [PMID 28542535]; tyrphostin AG 1478 [PMID 20932985]; valproic acid [PMID 17183730, 23179753, 24896083, 24935251, 25979313, 26272509 and 1 more]; volatile organic compound [PMID 32699268].
F11R is affected by vorinostat [PMID 27188386].
F11R is in a complex with RORA.